Curated chemical-gene interactions, Comparative Toxicogenomics Database (part 6 of 19)
Organism: Rattus norvegicus

- [the compound Chloride results in increased abundance of the compound] which results in increased expression of HIVEP3 mRNA (PMID 39012411)
- [cadmium acetate results in increased abundance of the compound] which results in decreased expression of HK1 mRNA (PMID 33404196)
- puerarin inhibits the reaction [[cadmium acetate results in increased abundance of the compound] which results in decreased expression of HK1 mRNA] (PMID 33404196)
- [the compound Chloride results in increased abundance of the compound] which results in decreased expression of HMG20A mRNA (PMID 39012411)
- agomelatine inhibits the reaction [[the compound Chloride results in increased abundance of the compound] which results in increased expression of HMGB1 protein] (PMID 36356678)
- [the compound Chloride results in increased abundance of the compound] which results in increased expression of HMGB1 protein (PMID 36356678)
- myricetin inhibits the reaction [[Streptozocin co-treated with the compound] results in increased activity of HMGCR protein] (PMID 25240712)
- [Quercetin co-treated with alpha-Tocopherol] inhibits the reaction [the compound results in increased activity of HMGCR protein] (PMID 21535577)
- [Streptozocin co-treated with the compound] results in increased activity of HMGCR protein (PMID 25240712)
- Acetylcysteine inhibits the reaction [the compound results in increased expression of HMOX1 protein] (PMID 27658547)
- agomelatine inhibits the reaction [[the compound Chloride results in increased abundance of the compound] which results in decreased activity of HMOX1 protein] (PMID 37819390)
- agomelatine inhibits the reaction [[the compound Chloride results in increased abundance of the compound] which results in decreased expression of HMOX1 mRNA] (PMID 37819390)
- brusatol inhibits the reaction [[the compound Chloride results in increased abundance of the compound] which results in increased expression of HMOX1 protein] (PMID 34695510)
- [the compound Chloride results in increased abundance of the compound] which results in decreased activity of HMOX1 protein (PMID 37819390)
- [the compound Chloride results in increased abundance of the compound] which results in decreased expression of HMOX1 mRNA (PMID 32781062, 37819390)
- [the compound Chloride results in increased abundance of the compound] which results in decreased expression of HMOX1 protein (PMID 36718047, 36868496)
- [the compound Chloride results in increased abundance of the compound] which results in increased expression of HMOX1 mRNA (PMID 30696534, 34695510, 39012411)
- [the compound Chloride results in increased abundance of the compound] which results in increased expression of HMOX1 protein (PMID 30933759, 34695510)
- [the compound co-treated with bergenin] results in increased expression of HMOX1 protein (PMID 37949422)
- [the compound co-treated with galangin] results in increased expression of HMOX1 protein (PMID 35384154)
- chrysin inhibits the reaction [the compound results in decreased expression of HMOX1 mRNA] (PMID 37224935)
- dendropanoxide inhibits the reaction [[the compound Chloride results in increased abundance of the compound] which results in decreased expression of HMOX1 protein] (PMID 36718047)
- Lithium Chloride promotes the reaction [the compound results in increased expression of HMOX1 protein] (PMID 27658547)
- Melatonin inhibits the reaction [the compound affects the expression of HMOX1 mRNA] (PMID 16948784)
- NFE2L2 protein affects the reaction [[the compound Chloride results in increased abundance of the compound] which results in increased expression of HMOX1 protein] (PMID 34695510)
- rottlerin inhibits the reaction [the compound results in increased expression of HMOX1 protein] (PMID 27658547)
- SB 216763 promotes the reaction [the compound results in increased expression of HMOX1 protein] (PMID 27658547)
- Silymarin inhibits the reaction [[the compound Chloride results in increased abundance of the compound] which results in decreased expression of HMOX1 protein] (PMID 36718047)
- Sitagliptin Phosphate inhibits the reaction [the compound results in decreased expression of HMOX1 protein] (PMID 33453244)
- Triiodothyronine inhibits the reaction [[the compound Chloride results in increased abundance of the compound] which results in decreased expression of HMOX1 protein] (PMID 36868496)
- wogonin inhibits the reaction [[the compound Chloride results in increased abundance of the compound] which results in decreased expression of HMOX1 mRNA] (PMID 32781062)
- zinc protoporphyrin inhibits the reaction [the compound results in increased expression of HMOX1 protein] (PMID 39025289)
- [the compound Chloride results in increased abundance of the compound] which results in decreased expression of HNMT mRNA (PMID 39012411)
- [the compound Chloride results in increased abundance of the compound] which results in increased expression of HNRNPD mRNA (PMID 39012411)
- [the compound Chloride results in increased abundance of the compound] which results in increased expression of HRC mRNA (PMID 39012411)
- [the compound Chloride results in increased abundance of the compound] which results in decreased expression of HS3ST2 mRNA (PMID 39012411)
- [the compound Chloride results in increased abundance of the compound] which results in decreased expression of HSD11B2 mRNA (PMID 35384129)
- [the compound Chloride results in increased abundance of the compound] which results in decreased expression of HSD11B2 protein (PMID 35384129)
- [Sodium Selenite results in increased abundance of Selenium] inhibits the reaction [[the compound Chloride results in increased abundance of the compound] which results in decreased expression of HSD11B2 mRNA] (PMID 35384129)
- [Sodium Selenite results in increased abundance of Selenium] inhibits the reaction [[the compound Chloride results in increased abundance of the compound] which results in decreased expression of HSD11B2 protein] (PMID 35384129)
- [the compound Chloride results in increased abundance of the compound] which affects the expression of HSD17B3 mRNA (PMID 31654709)
- [the compound Chloride results in increased abundance of the compound] which affects the expression of HSD17B3 protein (PMID 31654709)
- [the compound Chloride results in increased abundance of the compound] which results in decreased expression of HSD17B3 mRNA (PMID 26935153, 32781062)
- Caffeine inhibits the reaction [the compound results in decreased expression of HSD17B3 mRNA] (PMID 33372294)
- Grape Seed Extract inhibits the reaction [[the compound Chloride results in increased abundance of the compound] which results in decreased expression of HSD17B3 mRNA] (PMID 26935153)
- [Selenium co-treated with retinol acetate co-treated with Ascorbic Acid co-treated with alpha-Tocopherol] inhibits the reaction [the compound results in decreased expression of HSD17B3 mRNA] (PMID 33372294)
- wogonin inhibits the reaction [[the compound Chloride results in increased abundance of the compound] which results in decreased expression of HSD17B3 mRNA] (PMID 32781062)
- [the compound Chloride results in increased abundance of the compound] which results in decreased expression of HSD3B1 mRNA (PMID 29527696, 32781062)
- Caffeine inhibits the reaction [the compound results in decreased expression of HSD3B1 mRNA] (PMID 33372294)
- Grape Seed Extract inhibits the reaction [[the compound Chloride results in increased abundance of the compound] which results in decreased expression of HSD3B1 mRNA] (PMID 26935153)
- royal jelly inhibits the reaction [[the compound Chloride results in increased abundance of the compound] which results in decreased expression of HSD3B1 mRNA] (PMID 29527696)
- [Selenium co-treated with retinol acetate co-treated with Ascorbic Acid co-treated with alpha-Tocopherol] inhibits the reaction [the compound results in decreased expression of HSD3B1 mRNA] (PMID 33372294)
- wogonin inhibits the reaction [[the compound Chloride results in increased abundance of the compound] which results in decreased expression of HSD3B1 mRNA] (PMID 32781062)
- [the compound Chloride results in increased abundance of the compound] which results in decreased expression of HSD3B2 mRNA (PMID 26935153)
- [the compound Chloride results in increased abundance of the compound] which results in increased expression of HSP90AA1 mRNA (PMID 39012411)
- [the compound Chloride results in increased abundance of the compound] which results in decreased expression of HSP90B1 mRNA (PMID 39012411)
- [the compound Chloride results in increased abundance of the compound] which results in increased expression of HSPA1A mRNA (PMID 39012411)
- [the compound Chloride results in increased abundance of the compound] which results in increased expression of HSPA1L mRNA (PMID 39012411)
- 4-phenylbutyric acid inhibits the reaction [[the compound Chloride results in increased abundance of the compound] which results in increased expression of HSPA5 protein] (PMID 38001299)
- Bacitracin inhibits the reaction [[the compound Chloride results in increased abundance of the compound] which results in increased expression of HSPA5 protein] (PMID 30696534)
- Bacitracin promotes the reaction [[the compound Chloride results in increased abundance of the compound] which results in increased expression of HSPA5 mRNA] (PMID 30696534)
- [the compound Chloride results in increased abundance of the compound] which results in increased expression of HSPA5 mRNA (PMID 30696534)
- [the compound Chloride results in increased abundance of the compound] which results in increased expression of HSPA5 protein (PMID 30696534, 38001299)
- Gallic Acid inhibits the reaction [the compound results in increased expression of HSPA5 mRNA] (PMID 37886005)
- isoquercitrin inhibits the reaction [[the compound Chloride results in increased abundance of the compound] which results in increased expression of HSPA5 protein] (PMID 38001299)
- morin inhibits the reaction [the compound results in increased expression of HSPA5 mRNA] (PMID 38238535)
- Quercetin inhibits the reaction [the compound results in increased expression of HSPA5 mRNA] (PMID 35714484)
- Quercetin inhibits the reaction [the compound results in increased expression of HSPA5 protein] (PMID 35714484)
- ursodoxicoltaurine inhibits the reaction [[the compound Chloride results in increased abundance of the compound] which results in increased expression of HSPA5 mRNA] (PMID 30696534)
- ursodoxicoltaurine inhibits the reaction [[the compound Chloride results in increased abundance of the compound] which results in increased expression of HSPA5 protein] (PMID 30696534)
- [the compound Chloride results in increased abundance of the compound] which results in increased expression of HSPA8 mRNA (PMID 39012411)
- [the compound Chloride results in increased abundance of the compound] which results in increased expression of HSPB1 mRNA (PMID 39012411)
- [the compound Chloride results in increased abundance of the compound] which results in increased expression of HSPB8 mRNA (PMID 39012411)
- [the compound Chloride results in increased abundance of the compound] which results in increased expression of HSPH1 mRNA (PMID 39012411)
- [the compound Chloride results in increased abundance of the compound] which results in increased expression of HYAL4 mRNA (PMID 39012411)
- [the compound Chloride results in increased abundance of the compound] which results in decreased expression of HYOU1 mRNA (PMID 39012411)
- brusatol inhibits the reaction [zingerone inhibits the reaction [[the compound Chloride results in increased abundance of the compound] which results in increased expression of ICAM1 protein]] (PMID 38595292)
- [the compound Chloride results in increased abundance of the compound] which results in increased expression of ICAM1 protein (PMID 38595292)
- zingerone inhibits the reaction [[the compound Chloride results in increased abundance of the compound] which results in increased expression of ICAM1 protein] (PMID 38595292)
- [the compound Chloride results in increased abundance of the compound] which results in increased expression of IDO1 protein (PMID 35489423)
- [the compound Chloride results in increased abundance of the compound] which results in increased expression of IER3IP1 mRNA (PMID 39012411)
- [the compound Chloride results in increased abundance of the compound] which results in increased expression of IFNA4 mRNA (PMID 39012411)
- [the compound Chloride results in increased abundance of the compound] which results in increased expression of IFNG protein (PMID 35489423)
- Gallic Acid inhibits the reaction [the compound results in increased expression of IFNG protein] (PMID 37886005)
- morin inhibits the reaction [the compound results in increased expression of IFNG protein] (PMID 38238535)
- [the compound Chloride results in increased abundance of the compound] which results in decreased expression of IFT46 mRNA (PMID 39012411)
- [Arsenic co-treated with the compound co-treated with Lead] results in decreased expression of IHH protein (PMID 23604592)
- [the compound Chloride results in increased abundance of the compound] which affects the localization of IKBKB protein (PMID 32781062)
- wogonin inhibits the reaction [[the compound Chloride results in increased abundance of the compound] which affects the localization of IKBKB protein] (PMID 32781062)
- Acetylcysteine inhibits the reaction [the compound results in decreased expression of IL10 protein] (PMID 33740178)
- [the compound Chloride results in increased abundance of the compound] which results in decreased expression of IL10 protein (PMID 32781062, 36718047, 37244046)
- Calcium Carbonate inhibits the reaction [[the compound Chloride results in increased abundance of the compound] which results in decreased expression of IL10 protein] (PMID 37244046)
- Cholecalciferol inhibits the reaction [[the compound Chloride results in increased abundance of the compound] which results in decreased expression of IL10 protein] (PMID 37244046)
- Gallic Acid inhibits the reaction [the compound results in increased expression of IL10 protein] (PMID 37886005)
- morin inhibits the reaction [the compound results in decreased expression of IL10 protein] (PMID 38238535)
- Silymarin inhibits the reaction [[the compound Chloride results in increased abundance of the compound] which results in decreased expression of IL10 protein] (PMID 36718047)
- wogonin inhibits the reaction [[the compound Chloride results in increased abundance of the compound] which results in increased expression of IL10 protein] (PMID 32781062)
- [the compound Chloride results in increased abundance of the compound] which results in increased expression of IL13 mRNA (PMID 39012411)
- [the compound Chloride results in increased abundance of the compound] which results in increased expression of IL18 mRNA (PMID 34510229)
- Berberine inhibits the reaction [[the compound co-treated with Aluminum co-treated with Fluorides] results in increased expression of IL1B protein] (PMID 29170048)
- bergenin inhibits the reaction [the compound results in increased expression of IL1B protein] (PMID 37949422)
- [the compound Chloride results in increased abundance of the compound] which results in increased expression of IL1B mRNA (PMID 34510229, 39012411)
- [the compound Chloride results in increased abundance of the compound] which results in increased expression of IL1B protein (PMID 31639282, 34510229, 35384154)
- [the compound co-treated with Aluminum co-treated with Fluorides] results in increased expression of IL1B protein (PMID 29170048)
- the compound promotes the reaction [Palmitic Acid results in increased cleavage of IL1B protein] (PMID 39142430)
- Calcium Carbonate inhibits the reaction [[the compound Chloride results in increased abundance of the compound] which results in increased expression of IL1B protein] (PMID 37244046)
- carvacrol inhibits the reaction [the compound results in increased expression of IL1B mRNA] (PMID 35316447)
- Cholecalciferol inhibits the reaction [[the compound Chloride results in increased abundance of the compound] which results in increased expression of IL1B protein] (PMID 37244046)
- chrysin inhibits the reaction [the compound results in increased expression of IL1B mRNA] (PMID 37224935)
- chrysin inhibits the reaction [the compound results in increased expression of IL1B protein] (PMID 37224935)
- dendropanoxide inhibits the reaction [[the compound Chloride results in increased abundance of the compound] which results in increased expression of IL1B protein] (PMID 36718047)
- diallyl disulfide inhibits the reaction [the compound results in increased expression of IL1B protein] (PMID 39536426)
- Fatty Acids, Omega-3 inhibits the reaction [[[nickel chloride results in increased abundance of Nickel] co-treated with [the compound Chloride results in increased abundance of the compound]] results in increased expression of IL1B protein] (PMID 31639282)
- galangin inhibits the reaction [[the compound Chloride results in increased abundance of the compound] which results in increased expression of IL1B protein] (PMID 35384154)
- Gallic Acid inhibits the reaction [the compound results in increased expression of IL1B protein] (PMID 37886005)
- icariin inhibits the reaction [the compound results in increased expression of IL1B mRNA] (PMID 39197519)
- (+)-JQ1 compound inhibits the reaction [the compound results in increased expression of IL1B mRNA] (PMID 34392152)
- (+)-JQ1 compound inhibits the reaction [the compound results in increased expression of IL1B protein] (PMID 34392152)
- Mirtazapine inhibits the reaction [the compound results in increased expression of IL1B protein] (PMID 37403423)
- morin inhibits the reaction [the compound results in increased expression of IL1B protein] (PMID 38238535)
- [[nickel chloride results in increased abundance of Nickel] co-treated with [the compound Chloride results in increased abundance of the compound]] results in increased expression of IL1B protein (PMID 31639282)
- pinostrobin inhibits the reaction [the compound results in increased expression of IL1B protein] (PMID 37342552)
- Silymarin inhibits the reaction [[the compound Chloride results in increased abundance of the compound] which results in increased expression of IL1B protein] (PMID 36718047)
- TEMPOL-H inhibits the reaction [the compound results in increased expression of IL1B mRNA] (PMID 39522715)
- Triiodothyronine inhibits the reaction [[the compound Chloride results in increased abundance of the compound] which results in increased expression of IL1B protein] (PMID 36868496)
- [the compound Chloride results in increased abundance of the compound] which results in increased expression of IL1R2 mRNA (PMID 39012411)
- Gallic Acid inhibits the reaction [the compound results in decreased expression of IL4 protein] (PMID 37886005)
- Lithium inhibits the reaction [the compound results in decreased expression of IL4 protein] (PMID 20455018)
- morin inhibits the reaction [the compound results in decreased expression of IL4 protein] (PMID 38238535)
- Berberine inhibits the reaction [[the compound co-treated with Aluminum co-treated with Fluorides] results in increased expression of IL6 protein] (PMID 29170048)
- brusatol inhibits the reaction [zingerone inhibits the reaction [[the compound Chloride results in increased abundance of the compound] which results in increased expression of IL6 protein]] (PMID 38595292)
- [the compound Chloride results in increased abundance of the compound] which results in increased expression of IL6 protein (PMID 31390532, 35489423, 36718047)
- [the compound co-treated with Aluminum co-treated with Fluorides] results in increased expression of IL6 protein (PMID 29170048)
- the compound inhibits the reaction [Lipopolysaccharides results in increased expression of IL6 mRNA] (PMID 27496894)
- Calcium Carbonate inhibits the reaction [[the compound Chloride results in increased abundance of the compound] which results in increased expression of IL6 protein] (PMID 37244046)
- Chlorogenic Acid inhibits the reaction [[the compound Chloride results in increased abundance of the compound] which results in increased expression of IL6 protein] (PMID 31390532)
- Cholecalciferol inhibits the reaction [[the compound Chloride results in increased abundance of the compound] which results in increased expression of IL6 protein] (PMID 37244046)
- dendropanoxide inhibits the reaction [[the compound Chloride results in increased abundance of the compound] which results in increased expression of IL6 protein] (PMID 36718047)
- Gallic Acid inhibits the reaction [the compound results in increased expression of IL6 protein] (PMID 37886005)
- icariin inhibits the reaction [the compound results in increased expression of IL6 mRNA] (PMID 39197519)
- (+)-JQ1 compound inhibits the reaction [the compound results in increased expression of IL6 mRNA] (PMID 34392152)
- [Lead co-treated with the compound co-treated with Mercury co-treated with Arsenic] results in increased expression of IL6 protein (PMID 37676925)
- Mirtazapine inhibits the reaction [the compound results in increased expression of IL6 protein] (PMID 37403423)
- morin inhibits the reaction [the compound results in increased expression of IL6 protein] (PMID 38238535)
- pinostrobin inhibits the reaction [the compound results in increased expression of IL6 protein] (PMID 37342552)
- [Selenium co-treated with Zinc] inhibits the reaction [[Lead co-treated with the compound co-treated with Mercury co-treated with Arsenic] results in increased expression of IL6 protein] (PMID 37676925)
- Selenium inhibits the reaction [[Lead co-treated with the compound co-treated with Mercury co-treated with Arsenic] results in increased expression of IL6 protein] (PMID 37676925)
- Silymarin inhibits the reaction [[the compound Chloride results in increased abundance of the compound] which results in increased expression of IL6 protein] (PMID 36718047)
- Triiodothyronine inhibits the reaction [[the compound Chloride results in increased abundance of the compound] which results in increased expression of IL6 protein] (PMID 36868496)
- Zinc inhibits the reaction [[Lead co-treated with the compound co-treated with Mercury co-treated with Arsenic] results in increased expression of IL6 protein] (PMID 37676925)
- zingerone inhibits the reaction [[the compound Chloride results in increased abundance of the compound] which results in increased expression of IL6 protein] (PMID 38595292)
- [the compound Chloride results in increased abundance of the compound] which results in decreased expression of IL6ST mRNA (PMID 39012411)
- [the compound Chloride results in increased abundance of the compound] which results in increased expression of IMPACT mRNA (PMID 39012411)
- [the compound Chloride results in increased abundance of the compound] which results in increased expression of ING5 mRNA (PMID 39012411)
- [the compound Chloride results in increased abundance of the compound] which results in decreased expression of INHBB mRNA (PMID 39012411)
- [the compound Chloride results in increased abundance of the compound] which results in increased expression of INPP4B mRNA (PMID 39012411)
- [the compound Chloride results in increased abundance of the compound] which results in decreased expression of INPP5A mRNA (PMID 39012411)
- [the compound Chloride results in increased abundance of the compound] which results in decreased expression of INPPL1 mRNA (PMID 39012411)
- [the compound Chloride results in increased abundance of the compound] which affects the expression of INS1 protein (PMID 38712533)
- myricetin inhibits the reaction [[Streptozocin co-treated with the compound] results in decreased expression of INS1 protein] (PMID 24923654)
- [Streptozocin co-treated with the compound] results in decreased expression of INS1 protein (PMID 24923654)
- [the compound Chloride results in increased abundance of the compound] which results in decreased expression of INSIG2 mRNA (PMID 39012411)
- [the compound Chloride results in increased abundance of the compound] which results in decreased expression of INTS7 mRNA (PMID 39012411)
- [the compound Chloride results in increased abundance of the compound] which results in decreased expression of IPO9 mRNA (PMID 39012411)
- [the compound Chloride results in increased abundance of the compound] which results in increased expression of IPPK mRNA (PMID 39012411)
- [the compound Chloride results in increased abundance of the compound] which results in decreased expression of IQCA1L mRNA (PMID 39012411)
- [the compound Chloride results in increased abundance of the compound] which results in decreased expression of IRAK3 mRNA (PMID 39012411)
- myricetin inhibits the reaction [[Streptozocin co-treated with the compound] results in decreased expression of IRS1 protein] (PMID 24923654)
- [Streptozocin co-treated with the compound] results in decreased expression of IRS1 protein (PMID 24923654)
- myricetin inhibits the reaction [[Streptozocin co-treated with the compound] results in decreased expression of IRS2 protein] (PMID 24923654)
- [Streptozocin co-treated with the compound] results in decreased expression of IRS2 protein (PMID 24923654)
- [the compound Chloride results in increased abundance of the compound] which results in decreased expression of ITPR1 mRNA (PMID 39012411)
- [the compound Chloride results in increased abundance of the compound] which results in increased expression of ITPR1 mRNA (PMID 37244046)
- [the compound Chloride results in increased abundance of the compound] which results in increased expression of ITPR1 protein (PMID 37244046)
- Calcium Carbonate promotes the reaction [Cholecalciferol inhibits the reaction [[the compound Chloride results in increased abundance of the compound] which results in increased expression of ITPR1 mRNA]] (PMID 37244046)
- Calcium Carbonate promotes the reaction [Cholecalciferol inhibits the reaction [[the compound Chloride results in increased abundance of the compound] which results in increased expression of ITPR1 protein]] (PMID 37244046)
- Cholecalciferol inhibits the reaction [[the compound Chloride results in increased abundance of the compound] which results in increased expression of ITPR1 mRNA] (PMID 37244046)
- Cholecalciferol inhibits the reaction [[the compound Chloride results in increased abundance of the compound] which results in increased expression of ITPR1 protein] (PMID 37244046)
- diallyl disulfide inhibits the reaction [the compound results in increased phosphorylation of JAK1 protein] (PMID 39536426)
- [the compound Chloride results in increased abundance of the compound] which results in decreased expression of JAM3 mRNA (PMID 39012411)
- [the compound Chloride results in increased abundance of the compound] which results in decreased expression of JDP2 mRNA (PMID 39012411)
- [the compound Chloride results in increased abundance of the compound] which results in decreased expression of JOSD1 mRNA (PMID 39012411)
- Cycloheximide promotes the reaction [the compound results in increased expression of JUN mRNA] (PMID 1696944)
- Dactinomycin inhibits the reaction [the compound results in increased expression of JUN mRNA] (PMID 1696944)
- [the compound Chloride results in increased abundance of the compound] which results in decreased expression of KAZN mRNA (PMID 39012411)
- [the compound Chloride results in increased abundance of the compound] which results in increased expression of KCNE1 mRNA (PMID 39012411)
- [the compound Chloride results in increased abundance of the compound] which results in increased expression of KCNE2 mRNA (PMID 39012411)
- [the compound Chloride results in increased abundance of the compound] which results in increased expression of KCNG2 mRNA (PMID 39012411)
- [the compound Chloride results in increased abundance of the compound] which results in increased expression of KCNH1 mRNA (PMID 39012411)
- [the compound Chloride results in increased abundance of the compound] which results in increased expression of KCNS2 mRNA (PMID 39012411)
- [the compound Chloride results in increased abundance of the compound] which results in decreased expression of KCTD1 mRNA (PMID 39012411)
- [the compound Chloride results in increased abundance of the compound] which results in decreased expression of KCTD13 mRNA (PMID 39012411)
- [the compound Chloride results in increased abundance of the compound] which results in decreased expression of KCTD19 mRNA (PMID 39012411)
- [the compound Chloride results in increased abundance of the compound] which results in increased expression of KCTD4 mRNA (PMID 39012411)
- agomelatine inhibits the reaction [[the compound Chloride results in increased abundance of the compound] which results in increased expression of KEAP1 mRNA] (PMID 37819390)
- brusatol inhibits the reaction [[the compound Chloride results in increased abundance of the compound] which results in decreased expression of KEAP1 protein] (PMID 34695510)
- [the compound Chloride results in increased abundance of the compound] which results in decreased expression of KEAP1 mRNA (PMID 34695510)
- [the compound Chloride results in increased abundance of the compound] which results in decreased expression of KEAP1 protein (PMID 34695510)

Compound: Cadmium (MeSH D002104)
